MNXR196997: reaction in the MetaNetX namespace

Reaction: (2S,3R)-2-hydroxy-3-(indol-3-yl)butanoate + 4,5-dehydro-L-arginine + ATP = diphosphate + (2R,4E)-2-amino-5-({[(2S,3R)-2-hydroxy-3-(1H-indol-3-yl)butanamido]methanimidoyl}amino)pent-4-enoate + H(+) + AMP
Mass and charge balanced.
Compounds:
- (2S,3R)-2-hydroxy-3-(indol-3-yl)butanoate (MNXM1100773; chebi:131783), C12H12NO3, charge -1, SMILES C[C@H](C1=CNC2=CC=CC=C21)[C@H](O)C(=O)[O-]
- 4,5-dehydro-L-arginine (MNXM1368579; metacycM:CPD-18935), C6H13N4O2, charge 1, SMILES NC(=[NH2+])N/C=C/C[C@H]([NH3+])C(=O)[O-]
- ATP (MNXM3; chebi:30616), C10H12N5O13P3, charge -4, SMILES NC1=NC=NC2=C1N=CN2[C@@H]1O[C@H](COP(=O)([O-])OP(=O)([O-])OP(=O)([O-])[O-])[C@@H](O)[C@H]1O
- diphosphate (MNXM11; chebi:33019), HO7P2, charge -3, SMILES [H]OP(=O)([O-])OP(=O)([O-])[O-]
- (2R,4E)-2-amino-5-({[(2S,3R)-2-hydroxy-3-(1H-indol-3-yl)butanamido]methanimidoyl}amino)pent-4-enoate (MNXM1363706; metacycM:CPD-18937), C18H23N5O4, charge 0, SMILES C[C@H](C1=CNC2=C1C=CC=C2)[C@H](O)C(=O)NC(=N)N/C=C/C[C@H]([NH3+])C(=O)[O-]
- H(+) (MNXM1; mnx:PROTON), H, charge 1, SMILES [H+]
- AMP (MNXM728294; chebi:456215), C10H12N5O7P, charge -2, SMILES NC1=NC=NC2=C1N=CN2[C@@H]1O[C@H](COP(=O)([O-])[O-])[C@@H](O)[C@H]1O
EC numbers: 6.3.2

The same reaction in each source database:
- MetaCyc RXN-17531: ATP + indolmycenate + 4,5-dehydro-L-arginine => (2R,4E)-2-amino-5-({[(2S,3R)-2-hydroxy-3-(1H-indol-3-yl)butanamido]methanimidoyl}amino)pent-4-enoate + AMP + diphosphate + H+
